Ortholog: cytochrome P450 family 76 subfamily AA25
KEGG ortholog K20564
Symbol: CYP76AA25
